Reactions and enzymes of one metabolic pathway
-  (EC 2.6.1); branched-chain-amino-acid transaminase (EC 2.6.1.42) [Homo sapiens BCAT1, BCAT2; Mus musculus Bcat1, Bcat2; Saccharomyces cerevisiae S288C BAT1, BAT2; Escherichia coli K-12 ilvE; Arabidopsis thaliana BCAT1, BCAT2, BCAT3, BCAT5, BCAT6; Bacillus subtilis subsp. subtilis str. 168 ilvE, ilvK]; no enzyme assigned: L-arginine + 2-oxoglutarate = 2-oxo-5-guanidinopentanoate + L-glutamate
   note: natural substrates
   ids: MetaCyc RXN-7564; SABIO-RK 13596; BRENDA BS356596
- guanidinobutyrase (EC 3.5.3.7) [Homo sapiens AGMAT; Mus musculus Agmat]; no enzyme assigned: 5-Amino-2-oxopentanoic acid + Urea <=> 5-Guanidino-2-oxopentanoate + H2O
   note: unclear reaction; natural substrates
   ids: KEGG R03250; MetaCyc RXN-7565
Gene names in square brackets are Swiss-Prot proteins with that EC number.

Pathway: L-arginine degradation XI (MetaCyc pathway; reactions matched in BKMS-react)